Igf2bp2: innate immunity interactions
Curated in InnateDB. Organism: Mus musculus.

- Sox2 physically associates with Igf2bp2 gene (physical association; Igf2bp2 DNA). chromatin immunoprecipitation assay, squamous epithelial cell, squamous cell carcinoma cell, PMID 24909994